asoxime chloride
Cavia, Comparative Toxicogenomics Database, MeSH C022870

Interactions in context:
- asoxime chloride inhibits the reaction [Paraoxon results in decreased activity of ACHE protein] (PMID 19428926)
- asoxime chloride inhibits the reaction [Sarin results in decreased activity of ACHE protein] (PMID 19428926)
